Foxos (forkhead box prteins)
Signalling relations curated in SPIKE. Organism: Homo sapiens.
Involved in aging inhibition

- Family with members: FOXO1, FOXO3B, FOXO3, FOXO4
- Member of: SMAD3-FOXOs (complex); SMAD4-FOXOs (complex)
- Upstream: AKT1 inhibits (-) Foxos by phosphorylation, acting on FOXO1 [Maiese 2009, PMID 18985696] [Tothova 2007, PMID 17254970]
- Upstream: CTNNB1 activates (+) Foxos by dephosphorylation, acting on FOXO1 [Tothova 2007, PMID 17254970]
- Upstream: SKP2 activates (+) Foxos by ubiquitination, acting on FOXO1 [van der Horst 2007, PMID 17522590]
- Upstream: USP7 activates (+) Foxos by deubiqitination, acting on FOXO1 [van der Horst 2007, PMID 17522590]
- Upstream: JNK activates (+) Foxos by phosphorylation, acting on FOXO1 [Vogt 2005, PMID 15917664] [Huang 2007, PMID 17646672]
- Upstream: AKT1 activates (+) Foxos by phosphorylation, acting on FOXO1 [Tothova 2007, PMID 17254970]
- Upstream: PPARA inhibits (-) Foxos by physical interaction, acting on FOXO1 [van der Vos 2008, PMID 18391971]
- Upstream: ESR1 inhibits (-) Foxos by physical interaction, acting on FOXO1 [van der Vos 2008, PMID 18391971]
- Upstream: AR inhibits (-) Foxos by physical interaction, acting on FOXO1 [van der Vos 2008, PMID 18391971]
- Upstream: PGR activates (+) Foxos by physical interaction, acting on FOXO1 [van der Vos 2008, PMID 18391971]
- Upstream: NR1I3 inhibits (-) Foxos by physical interaction, acting on FOXO1 [van der Vos 2008, PMID 18391971]
- Upstream: SIRT1 activates (+) Foxos by deacetylation [Salminen 2008, PMID 18193389] [Frescas 2005, PMID 15788402]
- Downstream: Foxos activates (+) FASLG by transcription regulation [van der Horst 2007, PMID 17522590]
- Downstream: Foxos activates (+) CDKN1A by transcription regulation [van der Horst 2007, PMID 17522590] [Erol 2011, PMID 21144894]
- Downstream: Foxos activates (+) GADD45A by transcription regulation [van der Horst 2007, PMID 17522590]
- Downstream: Foxos activates (+) RBL2 by transcription regulation [van der Horst 2007, PMID 17522590] [Tothova 2007, PMID 17254970]
- Downstream: Foxos activates (+) CDK1 by transcription regulation [Tothova 2007, PMID 17254970] [van der Horst 2007, PMID 17522590]
- Downstream: Foxos activates (+) CCNB2 by transcription regulation [van der Horst 2007, PMID 17522590] [Tothova 2007, PMID 17254970]
- Downstream: Foxos activates (+) SOD2 by transcription regulation [Tothova 2007, PMID 18371346]
- Downstream: Foxos activates (+) CAT by transcription regulation [Tothova 2007, PMID 18371346]
- Downstream: Foxos activates (+) BCL2L11 by transcription regulation [Huang 2007, PMID 17646672]
- Downstream: Foxos activates (+) TNFSF10 by transcription regulation [Huang 2007, PMID 17646672]
- Downstream: Foxos activates (+) SMAD3 by transcription regulation [van der Vos 2008, PMID 18391971]
- Downstream: Foxos inhibits (-) the regulation of LEF/TCFs by CTNNB1 by physical interaction, acting on CTNNB1 [van der Vos 2008, PMID 18391971]
- Downstream: Foxos activates (+) SMAD4 by transcription regulation [van der Vos 2008, PMID 18391971]